A glycan

## Properties
  Mass: 788.8
  Composition: (GlcN)1 (GlcNAc)3

Name of this glycan: (GlcN)1 (GlcNAc)3
KEGG glycan G08221

## Cross-references
  CCSD
  GlyTouCan: G69053TH
  JCGGDB: JCGG-STR013821
